Mitochondrial pathway: Mitochondrial dynamics and surveillance
Species: Mus musculus
Database: MitoCarta3.0 (Rath et al. 2021, PMID:33174596)
Parent terms: is a MitoCarta3.0 mitochondrial proteome
Child terms with annotated genes: Cristae formation (11); Fusion (9); Intramitochondrial membrane interactions (8); Apoptosis (34); Organelle contact sites (13); Mitophagy (14); Autophagy (18); Trafficking (7); Fission (15)

Members (2):
- Tmem11 (transmembrane protein 11): (inner membrane)
- Tomm20 (translocase of outer mitochondrial membrane 20): (outer membrane)

Further genes annotated to more specific terms (100):
Ahcyl1, Aifm1, Aifm2, Aifm3, Apoo, Apool, Arl2, Armc10, Armcx1, Armcx3, Atad3a, Atp5me, Atp5mg, Atp5mk, Bad, Bak1, Bax, Bbc3, Bcl2, Bcl2a1d, Bcl2l1, Bcl2l10, Bcl2l11, Bcl2l13, Bcl2l2,
Bid, Bik, Bnip3, Bnip3l, Bok, Casp3, Casp8, Casp9, Chchd2, Chchd3, Chchd6, Cycs, Diablo, Dnajc11, Dnm1l, Endog, Fis1, Fkbp8, Fundc1, Fundc2, Ghitm, Htra2, Ifi27, Immt, Marchf5,
Mcl1, Mff, Mfn1, Mfn2, Mgarp, Micos10, Micos13, Mief1, Mief2, Miga1, Miga2, Mtch2, Mtfp1, Mtfr1, Mtfr2, Mtx1, Mtx2, Mtx3, Mul1, Myo19, Nbr1, Nipsnap1, Nipsnap2, Oma1, Opa1,
Park7, Parl, Pgam5, Pigbos1, Pink1, Pld6, Pmaip1, Prkn, Rab24, Rhot1, Rhot2, Rmdn3, Samm50, Septin4, Slc25a46, Snap29, Sphk2, Spire1, Stx17, Styxl1, Synj2bp, Tomm7, Usp30, Vdac1, Vps13d
